# 3-phosphonato-D-glycerate(3-)
Type: small molecule
Organism: Homo sapiens
Identifier: CHEBI:58272

Curated causal relations that act on it:
GLYCTK (Glycerate kinase) up-regulates the quantity of 3-phosphonato-D-glycerate(3-) (small molecule) by chemical modification.
  Evidence (PMID 40467571; Homo sapiens): GLYCTK catalyzes the formation of 3-phosphate glycerol from glycerol in plants, fungi, and non autotrophic bacteria, while catalyzing the formation of 2-phosphate glycerol from glycerol in animals and methylotrophic bacteria

PGK1 (Phosphoglycerate kinase 1) up-regulates the quantity of 3-phosphonato-D-glycerate(3-) (small molecule) by chemical modification.
  Evidence (PMID 16051738; Homo sapiens): Phosphoglycerate kinase generates one molecule of ATP by catalyzing the reversible conversion of 1,3-bisphosphoglycerate to 3-phosphoglycerate. Two isozymes of PGK exist: PGK-1, ubiquitously expressed in all somatic cells, and PGK-2, expressed only in spermatozoa.

PGK2 (Phosphoglycerate kinase 2) up-regulates the quantity of 3-phosphonato-D-glycerate(3-) (small molecule) by chemical modification.
  Evidence (PMID 16051738; Homo sapiens): Phosphoglycerate kinase generates one molecule of ATP by catalyzing the reversible conversion of 1,3-bisphosphoglycerate to 3-phosphoglycerate. Two isozymes of PGK exist: PGK-1, ubiquitously expressed in all somatic cells, and PGK-2, expressed only in spermatozoa.

PHGDH (D-3-phosphoglycerate dehydrogenase) up-regulates the activity of 3-phosphonato-D-glycerate(3-) (small molecule) by chemical modification.
  Evidence (PMID 25406093; Homo sapiens): PHDGH catalyzes the first reaction of de novo serine biosynthesis, producing 3-phosphohydroxypyruvate by NAD+-coupled oxidation of 3-phosphoglycerate (3PG). The PHGDH reaction is reversible and, under standard conditions, thermodynamically favors the direction from 3-phosphohydroxypyruvate to 3PG.

PKG (protein family: PGK1, PGK2) up-regulates the quantity of 3-phosphonato-D-glycerate(3-) (small molecule) by chemical modification.
  Evidence (PMID 16051738; Homo sapiens): Phosphoglycerate kinase generates one molecule of ATP by catalyzing the reversible conversion of 1,3-bisphosphoglycerate to 3-phosphoglycerate. Two isozymes of PGK exist: PGK-1, ubiquitously expressed in all somatic cells, and PGK-2, expressed only in spermatozoa.

3-phosphonato-D-glyceroyl phosphate(4-) (small molecule) up-regulates the quantity of 3-phosphonato-D-glycerate(3-) (small molecule) as its precursor.
  Evidence (PMID 16051738; Homo sapiens): Phosphoglycerate kinase generates one molecule of ATP by catalyzing the reversible conversion of 1,3-bisphosphoglycerate to 3-phosphoglycerate. Two isozymes of PGK exist: PGK-1, ubiquitously expressed in all somatic cells, and PGK-2, expressed only in spermatozoa.

3-phosphonatooxypyruvate(3-) (small molecule) up-regulates the quantity of 3-phosphonato-D-glycerate(3-) (small molecule) as its precursor.
  Evidence (PMID 25406093; Homo sapiens): PHDGH catalyzes the first reaction of de novo serine biosynthesis, producing 3-phosphohydroxypyruvate by NAD+-coupled oxidation of 3-phosphoglycerate (3PG). The PHGDH reaction is reversible and, under standard conditions, thermodynamically favors the direction from 3-phosphohydroxypyruvate to 3PG.

D-glycerate (small molecule) up-regulates the activity of 3-phosphonato-D-glycerate(3-) (small molecule) as its precursor.
  Evidence (PMID 40467571; Homo sapiens): GLYCTK catalyzes the formation of 3-phosphate glycerol from glycerol in plants, fungi, and non autotrophic bacteria, while catalyzing the formation of 2-phosphate glycerol from glycerol in animals and methylotrophic bacteria

PGAM (protein family: PGAM2, PGAM1) down-regulates the quantity of 3-phosphonato-D-glycerate(3-) (small molecule) by chemical modification.
  Evidence (PMID 24786789; Homo sapiens): Phosphoglycerate mutase (PGAM) is a glycolytic enzyme that catalyzes the reversible conversion of 3-phosphoglycerate (3-PG) to 2-phosphoglycerate (2-PG; ref. 4). Human genome contains two PGAM genes, PGAM1 (also known as PGAM-B), which is expressed in brain and most other tissues, and PGAM2 (also known as PGAM-M), which is highly expressed in muscle.

PGAM1 (Phosphoglycerate mutase 1) down-regulates the quantity of 3-phosphonato-D-glycerate(3-) (small molecule) by chemical modification.
  Evidence (PMID 24786789; Homo sapiens): Phosphoglycerate mutase (PGAM) is a glycolytic enzyme that catalyzes the reversible conversion of 3-phosphoglycerate (3-PG) to 2-phosphoglycerate (2-PG; ref. 4). Human genome contains two PGAM genes, PGAM1 (also known as PGAM-B), which is expressed in brain and most other tissues, and PGAM2 (also known as PGAM-M), which is highly expressed in muscle.

PGAM2 (Phosphoglycerate mutase 2) down-regulates the quantity of 3-phosphonato-D-glycerate(3-) (small molecule) by chemical modification.
  Evidence (PMID 24786789; Homo sapiens): Phosphoglycerate mutase (PGAM) is a glycolytic enzyme that catalyzes the reversible conversion of 3-phosphoglycerate (3-PG) to 2-phosphoglycerate (2-PG; ref. 4). Human genome contains two PGAM genes, PGAM1 (also known as PGAM-B), which is expressed in brain and most other tissues, and PGAM2 (also known as PGAM-M), which is highly expressed in muscle.